Possible Homo sapiens genes, matched automatically to the figure's text: FYN, SRC, GRB2, ILK, PDK1, BMF, DAPK1, BAD

Caption: β1/Fak/Src integrin signaling, cell survival, and suppression of anoikis. Binding of an (α)β1 integrin to its ECM ligand primarily allows the recruitment and activation of Fak. On the one hand, Fak activates PI3-K directly or indirectly via Src and/or an IRS, leading to activation of Akt. Activated Akt then performs various cell survival functions. On the other hand, Fak may directly recruit Grb2-Sos, or indirectly via Src, leading to the activation of the small GTPase Ras and thereby stimulating the Raf/MEK/Erk pathway. This latter pathway can also be stimulated by certain partner α subunits of β1, through the recruitment/activation of Fyn or Yes, two other Src family members, and their subsequent recruitment of p52Shc-Grb2-Sos. The Raf/MEK/Erk pathway then likewise performs cell survival functions. Additionally, the stimulation of the PI3-K/Akt and/or Raf/MEK/Erk pathways generally results in an upregulation of Bcl-2 expression for the anti-apoptotic homologs and a down-regulation for the pro-apoptotic homologs, as well as an upregulation of IAP expression and other apoptosis suppressor molecules, such as c-Flip. Alternatively, Fak and/or Src will participate in the recruitment of paxillin, talin, vinculin to assemble focal adhesions in direct association with actin microfilaments. Similarly, ILK will be engaged by β1 integrins to assemble and regulate focal adhesions along with its PINCH and parvin partners, whereas ILK can also contribute in microtubule assembly/stability. The overall stabilization of the cytoskeleton enables the sequestration of the pro-apoptotic homologs Bmf and Bim. Note that various other survival signaling pathways stimulated by integrin β1/Fak/Src signaling (e.g., p130CAS-Nck-PAK, and PKC) are not shown here for reasons of clarity and conciseness. Pα/β/γ, parvin α, β, γ; Pax, paxillin; PINCH1/2, particularly interesting new cysteine-histidine rich protein-1/-2; Tal, talin; Vin, vinculin.
Paper: Integrin Signaling, Cell Survival, and Anoikis: Distinctions, Differences, and Differentiation. Pierre H. Vachon. J Signal Transduct. 2011;2011:738137. PMC3139189, Figure 2
Pathway figure: B1/Fak/Src integrin signaling, cell survival, and suppression of anoikis
